OptFlux repository model iOD907: Glycine, serine and threonine metabolism and Valine, leucine and isoleucine biosynthesis
Organism: Kluyveromyces lactis NRRL Y-1140
2 reactions and 1 gene.

- C00188 L-Threonine => C00109 2-Oxobutanoate + C00014 NH3 in the cytoplasmic. R00996 C3 (L-Threonine=>2-Oxobutanoate+NH3) (EC 4.3.1.19), encoded by ILV1_KLULA_KLLA0E19779g.
- C00188 L-Threonine => C00109 2-Oxobutanoate + C00014 NH3 in the mitochondrial. R00996 C4 (L-Threonine=>2-Oxobutanoate+NH3) (EC 4.3.1.19), encoded by ILV1_KLULA_KLLA0E19779g.